Pathway figure: An overview of the cholesterol synthesis from squalene
Paper: Familial Combined Hyperlipidemia is Associated with Alterations in the Cholesterol Synthesis Pathway. Thomas M. van Himbergen, et al. Arterioscler Thromb Vasc Biol. ;30(1):113. PMC2813691, F1
Possible Homo sapiens genes, matched automatically to the figure's text: SC5D, DHCR24

Caption: An overview of the cholesterol synthesis from squalene. Intermediate reactions from lanosterol to desmosterol and lathosterol in the Bloch pathway and Kandutsch-Russell pathway respectively are not shown. Sterol-C5-desaturase-like (SC5DL) converts lathosterol into 7-dehydrocholesterol. The 24-dehydrocholesterol reductase (DHCR24) catalyzes the reduction of the delta-24 double bond of sterol intermediates in the Bloch pathway forming a sterol which is part of the Kandutsch-Russell pathway. DHCR24 also catalyzes the formation of cholesterol from desmosterol.
